Regulon: L10_leader regulon
Species: Corynebacterium efficiens YS-314
Database: RegPrecise 3
Biological process: Ribosome biogenesis
Regulator family: RF00557
Regulog: L10_leader - Corynebacteriaceae
Regulator type: RNA regulatory element
Size: 2 genes in 1 operons
Method: comparative genomics reconstruction; positions are relative to the first gene's start codon

Regulated operons:
Operon rplJ-rplL
  Element: GTTGTATTCAAGGTT... at -239 (score 18.3)
  rplJ (CE0493): 50S ribosomal protein L10
  rplL (CE0494): 50S ribosomal protein L7/L12
